Relations of Homo sapiens UQCC4 in Comparative Toxicogenomics Database, through Pathway Commons
This database curates links between chemicals and genes. Its gene-to-gene pairs are inferred by rule, often only because both genes are linked to the same chemical, so the cited papers may not show a direct effect.

UQCC4 has its state changed by AQP7 [PMID 11972053, 32406909]; AQP9 [PMID 11972053, 19341753, 32406909]; AS3MT [PMID 28537708, 32406909]; CTSL [PMID 23968587, 32406909]; CXCL8 [PMID 25435355, 28238931]; GSTO1 [PMID 16930657, 32406909]; HSPA1A [PMID 25435355, 31730894]; PNP [PMID 12928150, 19248796, 32406909]; SLCO1B1 [PMID 16479312, 32406909].
UQCC4 is affected by Arsenic [PMID 25304211]; Copper [PMID 24690739]; Delta(9)-tetrahydrocannabinol [PMID 29691375, 30283037]; N(alpha)-methyl-L-tryptophan [PMID 31054353]; Zinc deficiency [PMID 18593933]; aristolochic acid A [PMID 33212167]; arsenite(3-) [PMID 32406909]; benzo[a]pyrene [PMID 25435355, 27901495]; cisplatin [PMID 19561079]; disulfiram [PMID 24690739]; doxorubicin [PMID 29803840]; temozolomide [PMID 31758290]; valproic acid [PMID 29154799].
UQCC4 is in a complex with G3BP1.